Pathway: L-histidine biosynthesis
Organism: Lactococcus lactis subsp. lactis (strain IL1403) (Streptococcus lactis)

Class: Amino-acid biosynthesis

Sub-pathway: L-histidine from 5-phospho-alpha-D-ribose 1-diphosphate
Step 1 of 9: ATP phosphoribosyltransferase, gene hisG (LL1208), UniProt Q02129, EC 2.4.2.17
  1-(5-phospho-beta-D-ribosyl)-ATP + diphosphate = 5-phospho-alpha-D-ribose 1-diphosphate + ATP [RHEA:18473]
  Location: Cytoplasm
  Function: Catalyzes the condensation of ATP and 5-phosphoribose 1-diphosphate to form N'-(5'-phosphoribosyl)-ATP (PR-ATP). Has a crucial role in the pathway because the rate of histidine biosynthesis seems to be controlled primarily by regulation of HisG enzymatic activity.
Step 1 of 9: ATP phosphoribosyltransferase regulatory subunit, gene hisZ (LL1207), UniProt Q02147
  Location: Cytoplasm
  Function: Required for the first step of histidine biosynthesis. May allow the feedback regulation of ATP phosphoribosyltransferase activity by histidine.
Step 2 of 9: Histidine biosynthesis bifunctional protein HisIE, gene hisI (LL1215), UniProt Q02130, EC 3.5.4.19, 3.6.1.31
  1-(5-phospho-beta-D-ribosyl)-ATP + H2O = 1-(5-phospho-beta-D-ribosyl)-5'-AMP + diphosphate + H(+) [RHEA:22828]
  1-(5-phospho-beta-D-ribosyl)-5'-AMP + H2O = 1-(5-phospho-beta-D-ribosyl)-5-[(5-phospho-beta-D-ribosylamino)methylideneamino]imidazole-4-carboxamide [RHEA:20049]
  Location: Cytoplasm
Step 3 of 9: Histidine biosynthesis bifunctional protein HisIE, gene hisI (LL1215), UniProt Q02130, EC 3.5.4.19, 3.6.1.31
  1-(5-phospho-beta-D-ribosyl)-ATP + H2O = 1-(5-phospho-beta-D-ribosyl)-5'-AMP + diphosphate + H(+) [RHEA:22828]
  1-(5-phospho-beta-D-ribosyl)-5'-AMP + H2O = 1-(5-phospho-beta-D-ribosyl)-5-[(5-phospho-beta-D-ribosylamino)methylideneamino]imidazole-4-carboxamide [RHEA:20049]
  Location: Cytoplasm
Step 4 of 9: 1-(5-phosphoribosyl)-5-[(5-phosphoribosylamino)methylideneamino] imidazole-4-carboxamide isomerase, gene hisA (LL1213), UniProt Q02131, EC 5.3.1.16
  1-(5-phospho-beta-D-ribosyl)-5-[(5-phospho-beta-D-ribosylamino)methylideneamino]imidazole-4-carboxamide = 5-[(5-phospho-1-deoxy-D-ribulos-1-ylimino)methylamino]-1-(5-phospho-beta-D-ribosyl)imidazole-4-carboxamide [RHEA:15469]
  Location: Cytoplasm
Step 5 of 9: Imidazole glycerol phosphate synthase subunit HisF, gene hisF (LL1214), UniProt Q02133, EC 4.3.2.10
  5-[(5-phospho-1-deoxy-D-ribulos-1-ylimino)methylamino]-1-(5-phospho-beta-D-ribosyl)imidazole-4-carboxamide + L-glutamine = D-erythro-1-(imidazol-4-yl)glycerol 3-phosphate + 5-amino-1-(5-phospho-beta-D-ribosyl)imidazole-4-carboxamide + L-glutamate + H(+) [RHEA:24793]
  Location: Cytoplasm
  Function: IGPS catalyzes the conversion of PRFAR and glutamine to IGP, AICAR and glutamate. The HisF subunit catalyzes the cyclization activity that produces IGP and AICAR from PRFAR using the ammonia provided by the HisH subunit (By similarity).
Step 5 of 9: Imidazole glycerol phosphate synthase subunit HisH, gene hisH (LL1212), UniProt Q02132, EC 4.3.2.10, 3.5.1.2
  5-[(5-phospho-1-deoxy-D-ribulos-1-ylimino)methylamino]-1-(5-phospho-beta-D-ribosyl)imidazole-4-carboxamide + L-glutamine = D-erythro-1-(imidazol-4-yl)glycerol 3-phosphate + 5-amino-1-(5-phospho-beta-D-ribosyl)imidazole-4-carboxamide + L-glutamate + H(+) [RHEA:24793]
  L-glutamine + H2O = L-glutamate + NH4(+) [RHEA:15889]
  Location: Cytoplasm
Step 6 of 9: Imidazoleglycerol-phosphate dehydratase, gene hisB (LL1210), UniProt Q02134, EC 4.2.1.19
  D-erythro-1-(imidazol-4-yl)glycerol 3-phosphate = 3-(imidazol-4-yl)-2-oxopropyl phosphate + H2O [RHEA:11040]
  Cofactors: Mn(2+)
  Location: Cytoplasm
  Evidence for the pathway: by similarity
Step 7 of 9: Histidinol-phosphate aminotransferase, gene hisC (LL1206), UniProt Q02135, EC 2.6.1.9
  L-histidinol phosphate + 2-oxoglutarate = 3-(imidazol-4-yl)-2-oxopropyl phosphate + L-glutamate [RHEA:23744]
  Cofactors: pyridoxal 5'-phosphate
Step 8 of 9: Histidinol-phosphatase, gene hisK (LL1216), UniProt Q02150, EC 3.1.3.15
  L-histidinol phosphate + H2O = L-histidinol + phosphate [RHEA:14465]
Step 9 of 9: Histidinol dehydrogenase, gene hisD (LL1209), UniProt Q02136, EC 1.1.1.23
  L-histidinol + 2 NAD(+) + H2O = L-histidine + 2 NADH + 3 H(+) [RHEA:20641]
  Cofactors: Zn(2+)
  Function: Catalyzes the sequential NAD-dependent oxidations of L-histidinol to L-histidinaldehyde and then to L-histidine.
